Corynebacterium tuberculostearicum strain DSM 44922 (BioModels MODEL2407310001): Butanoate metabolism
Organism: Corynebacterium tuberculostearicum
11 reactions and 8 genes.
The model assigns no subsystems; reactions are grouped by the KEGG pathway of their KEGG reaction, so a group may be only a fragment of its pathway.

1. Acetolactate synthase, EC 2.2.1.6
   H+ + 2 Pyruvate => (S)-2-Acetolactate + CO2  (cytosol)
   Genes: WP_179386415.1 or (WP_179386414.1 and WP_179386415.1)

2. Acetolactate decarboxylase, EC 4.1.1.5
   (S)-2-Acetolactate + H+ => R Acetoin + CO2  (cytosol)
   Genes: WP_179387466.1

3. Acyl-CoA dehydrogenase (butanoyl-CoA), EC 1.3.3.6, 1.3.8.1, 1.3.8.7, 1.3.99.-, 1.3.99.3
   Butanoyl-CoA + FAD => Crotonoyl-CoA + FADH2  (cytosol)

4. 3-hydroxyacyl-CoA dehydratase (3-hydroxybutanoyl-CoA), EC 4.2.1.150, 4.2.1.17, 4.2.1.55
   (S)-3-Hydroxybutanoyl-CoA <=> Crotonoyl-CoA + H2O  (cytosol)

5. 3-hydroxyacyl-CoA dehydrogenase (acetoacetyl-CoA), EC 1.1.1.35
   (S)-3-Hydroxybutanoyl-CoA + NAD+ => Acetoacetyl-CoA + H+ + NADH  (cytosol)

6. 3-ketoacyl-CoA thiolase, EC 2.3.1.9
   Acetoacetyl-CoA + CoA => 2 Acetyl-CoA  (cytosol)

7. Succinyl-CoA:acetate CoA transferase, EC 2.8.3.18
   Acetate + Succinyl-CoA <=> Acetyl-CoA + Succinate  (cytosol)
   Genes: WP_179386945.1

8. Pyruvate formate lyase, EC 2.3.1.54
   CoA + Pyruvate => Acetyl-CoA + Formate  (cytosol)
   Genes: WP_005327293.1 or WP_179386916.1 or (WP_005327293.1 and WP_179386916.1)

9. Succinyl-coA reductase (NADPH), EC 1.2.1.76
   H+ + NADPH + Succinyl-CoA <=> CoA + NADP+ + Succinic semialdehyde  (cytosol)
   Genes: WP_179387122.1

10. Succinate-semialdehyde dehydrogenase (NAD), EC 1.2.1.16, 1.2.1.24
   H2O + NAD+ + Succinic semialdehyde => 2 H+ + NADH + Succinate  (cytosol)
   Genes: WP_179387092.1 or WP_179387122.1

11. Succinate-semialdehyde dehydrogenase (NADP), EC 1.2.1.16, 1.2.1.79
   H2O + NADP+ + Succinic semialdehyde => 2 H+ + NADPH + Succinate  (cytosol)
   Genes: WP_179387092.1 or WP_179387122.1